# MACROD2
Type: protein
Organism: Homo sapiens
Identifier: A1Z1Q3
Protein name: ADP-ribose glycohydrolase MACROD2

Targets:
1. MACROD2 up-regulates the quantity of ADP-D-ribose(2-) (small molecule) by chemical modification. PMID 32257385
2. MACROD2 up-regulates the quantity of acetate (small molecule) by chemical modification. PMID 32257385
3. MACROD2 down-regulates the quantity of 2''-O-acetyl-ADP-D-ribose(2-) (small molecule) by chemical modification. PMID 32257385